Loss-of-function (LOF) mutations in components of the insulin signaling pathway found in patients with syndromes characterized by severe insulin resistance
“Treasure Your Exceptions”—Studying Human Extreme Phenotypes to Illuminate Metabolic Health and Disease: The 2019 Banting Medal for Scientific Achievement Lecture. Stephen O’Rahilly. Diabetes. 2021 Jan;70(1):29-38. PMC7881844, F2

Loss-of-function (LOF) mutations in components of the insulin signaling pathway found in patients with syndromes characterized by severe insulin resistance. PI3K, phosphatidylinositol 3-kinase; PIP2, phosphatidylinositol 4,5-bisphosphate; PIP3, phosphatidylinositol (3,4,5)-trisphosphate.

Automatic matches of the figure's words to Homo sapiens gene names (unchecked): INSR, AKT2, IRS1, IRS2, PDK1, PDK2, PPP1R3A, TBC1D4, FOXO1
